Ortholog: solute carrier family 48 (heme transporter), member 1
KEGG ortholog K15380
Symbol: SLC48A1, HRG1

## Functional classification
KEGG Orthology (KO) > Brite Hierarchies > Protein families: signaling and cellular processes > Transporters
Transporters > Solute carrier family (SLC) > SLC48: Heme transporter

## Genes in model organisms
Homo sapiens (human): SLC48A1
Mus musculus (house mouse): Slc48a1
Caenorhabditis elegans (nematode): hrg-1
Rattus norvegicus (rat): Slc48a1
Danio rerio (zebrafish): slc48a1a, slc48a1b

## References
Rajagopal A et al. Haem homeostasis is regulated by the conserved and concerted functions of HRG-1 proteins. Nature 453:1127-31 (2008) PMID:18418376
